Organism: Homo sapiens

Steps (the source gives no order; links and order are inferred where one step's product is used by another):

Step 1: Complex assembly
ER alpha (ESR1) + Estrogen -> Estrogen/ER alpha [cytoplasm]
Where:
  Estrogen/ER alpha = complex of Estrogen, ER alpha (ESR1)
Next: step 2

Step 2: Transport
Estrogen/ER alpha [cytoplasm] -> Estrogen/ER alpha [nucleus]
Next: step 3

Step 3: Gene expression
Product: EFP (TRIM25)
Activators (+): Estrogen/ER alpha [nucleus]
Next: protein ubiquitination

Step 4: Transport
CDKs/Cyclin B1/2 [cytoplasm] -> CDKs/Cyclin B1/2 [nucleus]
Where:
  CDKs/Cyclin B1/2 = complex of CDKs, Cyclin B1/2
  CDKs = any of CDK2, CDK6, CDK3, CDK7, CDK5, CDK4, CDK1, CDK8
  Cyclin B1/2 = any of Cyclin B2 (CCNB2), Cyclin B (CCNB1)
Next: mitosis

Step 5: Gene expression
Product: 14-3-3-sigma (SFN)
Activators (+): p53 (TP53) [nucleus]
Next: step 6

Step 6: Complex assembly
14-3-3-sigma (SFN) + CDKs/Cyclin B1/2 [cytoplasm] -> CDKs/Cyclin B1/2/14-3-3-sigma
Where:
  CDKs/Cyclin B1/2/14-3-3-sigma = complex of 14-3-3-sigma (SFN), CDKs, Cyclin B1/2

Members (15): CCNB1, CCNB2, CDK1, CDK2, CDK3, CDK4, CDK5, CDK6, CDK7, CDK8, ESR1, SFN, SMURF1, TP53, TRIM25

These steps make up the pathway: estrogen responsive protein efp controls cell cycle and breast tumors growth
BioCarta (as imported by the Pathway Interaction Database) efppathway

Outcomes:
- protein ubiquitination: activators (+): EFP (TRIM25)
- protein ubiquitination: activators (+): Ub ligase (SMURF1)
- mitosis: activators (+): CDKs/Cyclin B1/2